sialidase-1
KEGG ortholog K01186
Symbol: NEU1
EC: 3.2.1.18

[Reactions catalysed]
  Lactosylceramide + N-Acetylneuraminate <=> GM3 + H2O (R03491)
  Galactosylceramide + N-Acetylneuraminate <=> GM4 + H2O (R04018)
  Lactosylceramide + N-Acetylneuraminate <=> GM3 + H2O (R05999)
  Galactosylceramide + N-Acetylneuraminate <=> GM4 + H2O (R06147)

[Pathways]
  Other glycan degradation (map00511)
  Sphingolipid metabolism (map00600)
  Metabolic pathways (map01100)
  Lysosome (map04142)

[Diseases]
  Sialidosis (H00142)
  Glycoproteinoses (H00422)

[Functional classification]
  Enzymes > 3. Hydrolases > 3.2  Glycosylases > 3.2.1  Glycosidases, i.e. enzymes that hydrolyse O- and S-glycosyl compounds > 3.2.1.18  exo-alpha-sialidase

[Genes in model organisms]
  Homo sapiens (human): NEU1
  Mus musculus (house mouse): Neu1
  Rattus norvegicus (rat): Neu1
  Danio rerio (zebrafish): neu1

[Cross-references]
  COG: COG4409
  GO: 0004308
  CAZy: GH33

[References]
  Bonten E et al. Characterization of human lysosomal neuraminidase defines the molecular basis of the metabolic storage disorder sialidosis. Genes Dev 10:3156-69 (1996) PMID:8985184
